Organism: Homo sapiens

Ligands in cell-cell communication lists:
- FN1 (Fibronectin): listed by CellTalkDB, ConnectomeDB2025, EMBRACE (via LIANA), HPMR (via LIANA), LRdb, NicheNet v1, NicheNet v2, OmniPath ligrecextra, Ramilowski 2015, Raredon 2019, connectomeDB2020, iTALK; secreted ligand; literature supported; stimulation; Fibronectin; PMID 9842903, 11010812, 9117345, 19738201
- THBS1 (Thrombospondin-1): listed by CellTalkDB, Cellinker (via LIANA), ConnectomeDB2025, EMBRACE (via LIANA), LIANA consensus, LRdb, NicheNet v1, NicheNet v2, OmniPath ligrecextra, Ramilowski 2015, connectomeDB2020, iTALK; secreted ligand; literature supported; predicted; stimulation; PMID 14699013
- F13A1 (Coagulation factor XIII A chain): listed by CellTalkDB, Cellinker (via LIANA), ConnectomeDB2025, EMBRACE (via LIANA), LIANA consensus, LRdb, NicheNet v2, OmniPath ligrecextra, Ramilowski 2015, connectomeDB2020, iTALK; secreted ligand; literature supported; PMID 10816592
- ICAM4 (Intercellular adhesion molecule 4): listed by CellTalkDB, Cellinker (via LIANA), ConnectomeDB2025, LIANA consensus, LRdb, NicheNet v1, NicheNet v2, OmniPath ligrecextra, Ramilowski 2015, connectomeDB2020, iTALK; plasma membrane ligand; literature supported; predicted; PMID 11435317
- THBS2 (Thrombospondin-2): listed by CellTalkDB, Cellinker (via LIANA), ConnectomeDB2025, EMBRACE (via LIANA), LIANA consensus, LRdb, NicheNet v2, OmniPath ligrecextra, Ramilowski 2015, connectomeDB2020, iTALK; secreted ligand; literature supported; stimulation; PMID 14699013
- CD14 (Monocyte differentiation antigen CD14): listed by CellTalkDB, Cellinker (via LIANA), ConnectomeDB2025, EMBRACE (via LIANA), LIANA consensus, LRdb, OmniPath ligrecextra, Ramilowski 2015, connectomeDB2020, iTALK; plasma membrane ligand; literature supported; PMID 17274987
- MADCAM1 (Mucosal addressin cell adhesion molecule 1): listed by CellTalkDB, ConnectomeDB2025, HPMR (via LIANA), LRdb, NicheNet v1, NicheNet v2, OmniPath ligrecextra, Ramilowski 2015, connectomeDB2020, iTALK; plasma membrane ligand; literature supported; stimulation; PMID 10702270, 8600538, 9873398, 29789438, 9233649, 15958805, 7687523, 12100519
- SPP1 (Osteopontin): listed by CellTalkDB, ConnectomeDB2025, EMBRACE (via LIANA), LRdb, NicheNet v1, NicheNet v2, OmniPath ligrecextra, Ramilowski 2015, connectomeDB2020, iTALK; secreted ligand; literature supported; stimulation; PMID 19417209
- VCAM1 (Vascular cell adhesion protein 1): listed by CellTalkDB, ConnectomeDB2025, EMBRACE (via LIANA), LRdb, NicheNet v1, NicheNet v2, OmniPath ligrecextra, Ramilowski 2015, connectomeDB2020, iTALK; secreted ligand; literature supported; stimulation; PMID 11751331, 29789438, 9235944, 22623428, 19738201
- ADAM28 (Disintegrin and metalloproteinase domain-containing protein 28): listed by CellTalkDB, ConnectomeDB2025, LIANA consensus, LRdb, NicheNet v2, OmniPath ligrecextra, Ramilowski 2015, connectomeDB2020, iTALK; plasma membrane ligand; literature supported; PMID 11724793
- MDK (Midkine): listed by CellTalkDB, ConnectomeDB2025, EMBRACE (via LIANA), LRdb, NicheNet v2, OmniPath ligrecextra, Ramilowski 2015, connectomeDB2020, iTALK; secreted ligand; putative; PMID 32196115, 15466886
- TGM2 (Protein-glutamine gamma-glutamyltransferase 2): listed by CellTalkDB, ConnectomeDB2025, EMBRACE (via LIANA), LIANA consensus, LRdb, NicheNet v2, OmniPath ligrecextra, Ramilowski 2015, iTALK; inferred from the human pair; putative; PMID 32196115, 10816592
- VCAN (Versican core protein): listed by CellTalkDB, Cellinker (via LIANA), EMBRACE (via LIANA), LIANA consensus, LRdb, NicheNet v2, OmniPath ligrecextra, Ramilowski 2015, iTALK; literature supported; PMID 11083865
- VEGFD (Vascular endothelial growth factor D): listed by CellTalkDB, LIANA consensus, LRdb, NicheNet v2, OmniPath ligrecextra; PMID 32196115
- ADAM11 (Disintegrin and metalloproteinase domain-containing protein 11): listed by ConnectomeDB2025, LIANA consensus, NicheNet v2, connectomeDB2020; plasma membrane ligand; PMID 28913673
- ADAM29 (Disintegrin and metalloproteinase domain-containing protein 29): listed by ConnectomeDB2025, LIANA consensus, NicheNet v2, connectomeDB2020; plasma membrane ligand; PMID 28913673
- ADAM7 (Disintegrin and metalloproteinase domain-containing protein 7): listed by ConnectomeDB2025, LIANA consensus, NicheNet v2, connectomeDB2020; plasma membrane ligand; PMID 15504110
- MIA (Melanoma-derived growth regulatory protein): listed by Cellinker (via LIANA), ConnectomeDB2025, LIANA consensus, NicheNet v2; PMID 16517605
- PLA2G2A (Phospholipase A2, membrane associated): listed by ConnectomeDB2025, LIANA consensus, NicheNet v2, connectomeDB2020; secreted ligand; PMID 25398877, 18635536
- SPON2 (Spondin-2): listed by ConnectomeDB2025, LIANA consensus, NicheNet v2, connectomeDB2020; secreted ligand; PMID 29440144, 16105980, 16917498
- ADAM23 (Disintegrin and metalloproteinase domain-containing protein 23): listed by ConnectomeDB2025, LIANA consensus, connectomeDB2020; plasma membrane ligand; PMID 28913673
- CXCL12 (Stromal cell-derived factor 1): listed by ConnectomeDB2025, LIANA consensus, connectomeDB2020; secreted ligand; PMID 29301984
- JAM2 (Junctional adhesion molecule B): listed by ConnectomeDB2025, NicheNet v1, NicheNet v2; PMID 12070135
- VWF (von Willebrand factor): listed by Cellinker (via LIANA), ConnectomeDB2025, LIANA consensus; inferred from the human pair; PMID 10816592
- CX3CL1 (Fractalkine): listed by ConnectomeDB2025, NicheNet v2; PMID 23125415
- FIGF: listed by Ramilowski 2015, iTALK; putative; growth factor
- ADAM2 (Disintegrin and metalloproteinase domain-containing protein 2): listed by ConnectomeDB2025; inferred from the human pair; PMID 21060781
- ANXA1 (Annexin A1): listed by NicheNet v1; predicted
- ARF1 (ADP-ribosylation factor 1): listed by NicheNet v1; predicted
- CD40LG (CD40 ligand): listed by ConnectomeDB2025; PMID 33571526
- COPA (Coatomer subunit alpha): listed by NicheNet v1; predicted
- Calcium: listed by MetaLinksDB; metabolite binding; score 800
- D-Mannose: listed by MetaLinksDB; metabolite binding; score 800
- GSTP1 (Glutathione S-transferase P): listed by NicheNet v1; predicted
- Glycerol: listed by MetaLinksDB; metabolite binding; score 800
- HMGB1 (High mobility group protein B1): listed by NicheNet v1; predicted
- ITGB1 (Integrin beta-1): listed by NicheNet v1; predicted
- L1CAM (Neural cell adhesion molecule L1): listed by NicheNet v2
- MIF (Macrophage migration inhibitory factor): listed by NicheNet v1; predicted
- PLAUR (Urokinase plasminogen activator surface receptor): listed by ConnectomeDB2025; PMID 11053440
- RPS19 (Small ribosomal subunit protein eS19): listed by NicheNet v1; predicted
- SVEP1 (Sushi, von Willebrand factor type A, EGF and pentraxin domain-containing protein 1): listed by ConnectomeDB2025; PMID 35802072
- Sodium: listed by MetaLinksDB; metabolite binding; score 795
- TGFBI (Transforming growth factor-beta-induced protein ig-h3): listed by NicheNet v2
- YARS: listed by NicheNet v1; predicted
- gamma-Aminobutyric acid: listed by MetaLinksDB; metabolite binding; score 800

Receptor: ITGA4
Protein name: Integrin alpha-4